Organism: Homo sapiens

Regulation collected from pathway and interaction resources:
PDGFRB (Platelet-derived growth factor receptor beta) acts on [this gene product] [HPRD, PhosphoPoint, SPIKE; PMID 11331882, 16189514]
hsa-miR-150 targets the mRNA of [this gene product] [miRTarBase; PMID 35143476]
Binding partners, no direction known: PDGFB [HPRD, SPIKE; PMID 8780057, 16189514]

Intercellular roles and location: ecm, extracellular, intracellular, secreted

Target: PDAP1
Identifier: Q13442
Protein name: 28 kDa heat- and acid-stable phosphoprotein